ARPP19 (cAMP regulated phosphoprotein 19)
Homo sapiens, PhosphoSitePlus regulatory sites

Protein type: Cell cycle regulation; Phosphatase, regulatory subunit
UniProt: P56211

Modified sites with a known effect (1):
- S62 phosphorylation: KGQKYFDsGDYNMAK | domain Endosulfine | function: molecular association, regulation; enzymatic activity, inhibited | process: cell cycle regulation | protein binding: PPP2CA (induced); PPP2R2A (induced) | PMID 30626720; 32085646; 38378890
